microRNA: hsa-miR-212-5p
Species: Homo sapiens
Database: miRTarBase
Content: experimentally tested microRNA to target interactions; genes are those of the organism named

Repressed targets with strong evidence (7):
- SIRT2 (sirtuin 2): Luciferase reporter assay, Western blotting, qRT-PCR; PMID 34117507
- ASB2 (ankyrin repeat and SOCS box containing 2): Luciferase reporter assay, RNA-seq, qRT-PCR; PMID 33777926
- GREM1 (gremlin 1, DAN family BMP antagonist): Luciferase reporter assay, qRT-PCR (site GCCAAATCCAGGTGCACCCAGCATGTCCTA); PMID 33962391
- MAF (MAF bZIP transcription factor): ELISA, Flow, Immunohistochemistry, Luciferase reporter assay, qRT-PCR, Western blot; PMID 25862525
- TJP1 (tight junction protein 1): Luciferase reporter assay, Western blot; PMID 26692142
- CNR1 (cannabinoid receptor 1): Luciferase reporter assay, Western blotting, qRT-PCR (site GCCAAGG); PMID 35978628
- GRIA3 (glutamate ionotropic receptor AMPA type subunit 3): Luciferase reporter assay, Western blotting, qRT-PCR (site aagGGGGAAUGUGGAGCCAAGGa); PMID 34652536

Weak evidence from HITS-CLIP, PMID 19536157 (9):
STX1B, FAM193A, ZNF321P, SH3PXD2A, WWC1, TEDC1, UNC13A, SHB, BASP1

Weak evidence from HITS-CLIP, PMID 22927820 (1):
MTMR9

Weak evidence from HITS-CLIP, PMID 23313552 (35):
ABHD14A-ACY1, ACY1, ADCY9, AGMAT, CCDC125, CPT1A, DNAJB4, DRAXIN, F2RL1, FAAP24, GNAS, GPRIN3, H2BC11, HMGB1, LGSN, LINC00598, MYLK3, MYO1F, NASP, NSUN4, NUDT3, PRXL2A, RAB30, RNF19B, SGTB,
SH3BP5, SPRING1, SUGP1, TRIOBP, TXK, ZNF417, ZNF426, ZNF578, ZNF7, ZYG11A

Weak evidence from HITS-CLIP, PMID 23824327 (76):
SENP8 AKR7A2 NOL9 GPRC5A RTL10 CCR4 EIF2A PIK3C2A IFT38 LIAS KLHL40 MCTS1 PNPLA3 ICA1L FXN FADS1 RBL1 HSPA4L RUSF1 NOA1 DUSP28 PDE6A APOBEC3A ITGAL TMEM33
RAB3C TM4SF5 ARHGEF39 ADK STRIP2 ZNF34 XRCC2 DHTKD1 NIPAL1 PSMD1 RPS6 SP140L XPOT RAD51 CAND1 HRH4 KCNK5 PIGO CNKSR3 CISD2 PGK1 ENSA EFTUD2 ZNF431 FBXL2
FRMPD4 POLM TMEM245 FBLIM1 ZCCHC8 RTN2 PIGM COL9A2 TMEM181 PLEKHA8 XIAP RBM28 MSANTD3 SIAH3 CXorf38 NIBAN1 C15orf40 MACF1 SEC24D WFDC6 CARHSP1 TMEM178B MANEAL AAK1 DEGS1
ZNF568

Weak evidence from HITS-CLIP, PMID 27418678 (1):
- CACNA1A (calcium voltage-gated channel subunit alpha1 A)

Weak evidence from HITS-CLIP, PMID 28735896 (1):
- PPAN-P2RY11 (PPAN-P2RY11 readthrough)

Weak evidence from PAR-CLIP, PMID 20371350 (4):
CCNT1, NRBF2, SRP9, NACC2

Weak evidence from PAR-CLIP, PMID 21572407 (2):
- FYCO1 (FYVE and coiled-coil domain autophagy adaptor 1)
- PAICS (phosphoribosylaminoimidazole carboxylase and phosphoribosylaminoimidazolesuccinocarboxamide synthase)

Weak evidence from PAR-CLIP, PMID 22012620 (3):
DNAL1, GJD2, SMG1

Weak evidence from PAR-CLIP, PMID 22291592 (2):
GPRC5B, MAP1LC3B

Weak evidence from PAR-CLIP, PMID 23446348 (3):
AGO3, CYCS, TXNIP

Weak evidence from PAR-CLIP, PMID 23592263 (10):
SLC47A1 IL38 NPEPPS CDK2 NFIX C1D GNB1L SEPTIN6 SSRP1 RNF185

Weak evidence from PAR-CLIP, PMID 23708386 (1):
RASL10B

Weak evidence from PAR-CLIP, PMID 24398324 (4):
CTC1 NCOA5 POGZ RMND5A

Weak evidence from PAR-CLIP, PMID 26701625 (4):
ARL17B, CSNK1D, IRF2BPL, TRIM67

Weak evidence from PAR-CLIP, PMID 27292025 (1):
- ZNF70 (zinc finger protein 70)
